# galactan endo-beta-1,3-galactanase
KEGG ortholog K20832
Symbol: EN3GAL
EC: 3.2.1.181

[Functional classification]
* KEGG Orthology (KO) > Not Included in Pathway or Brite > Unclassified: metabolism > Enzymes with EC numbers
* Enzymes > 3. Hydrolases > 3.2  Glycosylases > 3.2.1  Glycosidases, i.e. enzymes that hydrolyse O- and S-glycosyl compounds > 3.2.1.181  galactan endo-beta-1,3-galactanase

[Cross-references]
* CAZy: GH16

[References]
* Kotake T et al. Endo-beta-1,3-galactanase from winter mushroom Flammulina velutipes. J Biol Chem 286:27848-54 (2011) PMID:21653698
